Prmt5: innate immunity interactions
Curated in InnateDB. Organism: Mus musculus.

Prmt5 interacts with Dlk1 (physical association; Dlk1 dna). chromatin immunoprecipitation assay, fibroblast, embryonic fibroblast cell line, PMID 25681392
Prmt5 interacts with Jak1 (physical association). coimmunoprecipitation, germinal center B cell, lymphoma cell line, PMID 19181385
Prmt5 interacts with Jak3 (physical association). coimmunoprecipitation, germinal center B cell, lymphoma cell line, PMID 19181385
Prmt5 interacts with Mcm3ap (physical association). coimmunoprecipitation, germinal center B cell, lymphoma cell line, PMID 19181385